MNXR200767: thiohydroximate-O-sulfate sulfate/sulfur-lyase (nitrile-forming)

Reaction: sulfur + sulfate + a nitrile = a (Z)-N-(sulfonatooxy)alkanimidothioate
Not balanced or not checked.
Compounds:
- sulfur (MNXM1107418; chebi:26833), S, charge 0, SMILES S
- sulfate (MNXM58; chebi:16189), O4S, charge -2, SMILES O=S(=O)([O-])[O-]
- a nitrile (MNXM728770; chebi:18379), CN*, charge 0, SMILES [*]C#N
- a (Z)-N-(sulfonatooxy)alkanimidothioate (MNXM1561018; chebi:183089), CNO4S2*, charge -2, SMILES [*]/C([S-])=N/OS(=O)(=O)[O-]
EC numbers: 4.8.1.5 (thiohydroximate-O-sulfate sulfate/sulfur-lyase (nitrile-forming))

The same reaction in each source database:
- Rhea 59956: a (Z)-N-(sulfonatooxy)alkanimidothioate = a nitrile + sulfur + sulfate
